One subsystem of OptFlux repository model iFap484, a genome-scale metabolic model of Faecalibacterium prausnitzii: 1 reaction and 2 genes.

- ATP_C10H16N5O13P3 [cytosol] + H2O_H2O [cytosol] + Glycerol 3-phosphate_C3H9O6P [extraorganism] → ADP_C10H15N5O10P2 [cytosol] + H+ [cytosol] + Phosphate_H3O4P [cytosol] + Glycerol 3-phosphate_C3H9O6P [cytosol]. sn-Glycerol 3-phosphate transport via ABC system (periplasm) (EC 3.6.3.20), encoded by FAEPRAA2165_00738 and FAEPRAA2165_03113.

Genes: FAEPRAA2165_00738, FAEPRAA2165_03113

Subsystem: Glycerol